Candidate Homo sapiens genes, from OCR of the figure and alias matching: CTNNB1, CAT, NANOG

Caption: Possible mechanisms of involvement of nuclear receptor LRH-1 in development of pancreatic cancer. Indicated are major transcriptional targets of LRH-1 and regulatory pathways mediated by the receptor. The expression of LRH-1 (yellow symbol) is controlled by the pancreas-specific master transcription factor PDX-1 (indicated in green) and via hedgehog signaling pathway that are both reactivated in pancreatic cancer. Activating mutations in the LRH-1 gene and its regulatory regions might contribute to the receptor up-regulation. The activated receptor functions synergistically with β-catenin (shown in purple), activating multiple target genes regulating cell growth and proliferation (Cyc D1, Cyc E1, and C-Myc, indicated in gray) as well as cell differentiation (Oct4, Nanog, indicated in gray). The cumulative effect of the aberrant, LRH-1 mediated activation of these multiple targets in adult pancreas results in tumorigenesis and metastasis.
Paper: Nuclear receptor liver receptor homologue 1 (LRH-1) regulates pancreatic cancer cell growth and proliferation. Cindy Benod, et al. Proc Natl Acad Sci U S A. 2011 Oct 11;108(41):16927-16931. PMC3193228, F5
Pathway figure: Possible mechanisms of involvement of nuclear receptor LRH-1 in development of pancreatic cancer
